Proteomic analysis of mitochondrial biogenesis in cardiomyocytes differentiated from human induced pluripotent stem cells
Proteomic analysis of mitochondrial biogenesis in cardiomyocytes differentiated from human induced pluripotent stem cells. Sundararajan Venkatesh, et al. Am J Physiol Regul Integr Comp Physiol. 2021 Apr 1;320(4):R547-R562. PMC8238141, F7

Regulators of mitochondrial and metabolic maturation of iPSC-CMs identified by proteomics and IPA. Human iPSCs from cardiac and dermal fibroblasts were differentiated into cardiac myocytes (cFCMs and dFCMs, respectively). On day 0, the cells were treated with inhibitors of glycogen synthase kinase 3 (GSK-3) and Wnt signaling. From days 7 to 9, cells were cultured with insulin. After day 17, cells were maintained in glucose-free iCell medium with pyruvate and glutamine. During a time course of differentiation at days 12–115, LC-MS/MS of enriched mitochondrial proteins combined with IPA predicted the activation of OXPHOS, TCA cycle, FAO, and BCAA catabolic pathways. IPA predicted the activation of the genes/proteins, PPARGC1A, INSR, RB1, and LONP1, and the downregulation of RICTOR, KDM5, and MAP4K4. cFCM, cardiac fibroblasts; dFCM, dermal fibroblasts; IPA, ingenuity pathway analysis; iPSCs, induced pluripotent stem cell.

Possible Homo sapiens genes, matched automatically to the figure's text: LONP1, RB1, RICTOR, KDM5A
